HIF-1A and HIF-2A have different functions in the cartilage
Shifting HIFs in osteoarthritis. Matthew Husa, et al. Nat Med. 2010 Jun;16(6):641-644. PMC2917906, F1

HIF-1α and HIF-2α have different functions in the cartilage. In the articular chondrocytes in the synovial joint, HIF-1α promotes homeostatic pathways, and HIF-2α promotes degradative pathways that foster osteoarthritis. The articular cartilage resides in hypoxic, avascular conditions within the synovial joint (left). Chondrocytes, cells of the articular cartilage, are affected by various forms of stress (biomechanical, inflammatory and aging), as well as the loss of synovial fluid boundary lubricants and the increase of certain factors released from subchondral bone and synovium. Four studies published in Nature Medicine have provided details for the emerging chondrocyte-centered osteoarthritis model depicted here–. Within the normal, unstressed chrondocyte (HIF-1α pathway), the hypoxic response transcription factor HIF-1α supports normal cartilage extracellular matrix synthesis and chondrocyte differentiation and promotes autophagy—all central activities in articular cartilage homeostasis. These effects of HIF-1α are antagonized by the closely related HIF-2α (HIF-2α pathway). HIF-2α promotes chondrocyte hypertrophy, a terminal differentiation state characterized by a unique gene expression program, including type X collagen and the type II collagen–degrading protease MMP-13. This switch to hypertrophy seems to be a relatively early signal to ignite and drive osteoarthritis in stressed cartilage. The preferential heterodimerization of HIF-2α with ARNTL creates the most potent set of partners for inducing chondrocyte hypertrophy. HIF-2α promotes hypertrophy, and complementary mechanisms (via IHH and RUNX2) stimulate increased expression of the major matrix-degrading protease ADAMTS5. The transmembrane heparan sulfate proteoglycan syndecan-4 (acting in part by inducing MMP-3 expression) stimulates activation of ADAMTS5 in hypertrophic chondrocytes. Inhibitors of ADAMTS5 and MMP-13 are already in clinical development. The model depicted here opens the door to additional, compelling strategies for potential disease modification in human osteoarthritis, such as suppressing the activity of HIF-2α, inhibiting the development of articular chondrocyte hypertrophy or targeting syndecan-4.

Automatic matches of the figure's words to Homo sapiens gene names (unchecked): IHH, RUNX2, RELA, ADAMTS5
